Compound: Chlorotoluron
KEGG compound C18817

Properties:
* Formula: C10H13ClN2O
* Exact mass: 212.0716
* Mol weight: 212.67

Classification:
* Pesticides > Pesticides > Herbicides > Phenylurea herbicides

Cross-references:
* CAS: 15545-48-9
* PubChem: 124489491
* ChEBI: 81981
